# yckB to yckA operon

Organism: Bacillus subtilis 168
Source: SubtiWiki

Genes in order:
1. yckB (BSU_03380): unknown
2. yckA (BSU_03370): unknown
